Organism: Photorhabdus laumondii subsp. laumondii (strain DSM 15139 / CIP 105565 / TT01) (Photorhabdus luminescens subsp. laumondii)

Member: Phosphomethylpyrimidine synthase, gene thiC (plu0486), UniProt Q7N963, EC 4.1.99.17
  5-amino-1-(5-phospho-beta-D-ribosyl)imidazole + S-adenosyl-L-methionine = 4-amino-2-methyl-5-(phosphooxymethyl)pyrimidine + CO + 5'-deoxyadenosine + formate + L-methionine + 3 H(+) [RHEA:24840]
  Cofactors: [4Fe-4S] cluster
  Evidence for the pathway: by sequence model
Member: Thiazole synthase, gene thiG (plu0482), UniProt Q7N966, EC 2.8.1.10
  [ThiS sulfur-carrier protein]-C-terminal-Gly-aminoethanethioate + 2-iminoacetate + 1-deoxy-D-xylulose 5-phosphate = [ThiS sulfur-carrier protein]-C-terminal Gly-Gly + 2-[(2R,5Z)-2-carboxy-4-methylthiazol-5(2H)-ylidene]ethyl phosphate + 2 H2O + H(+) [RHEA:26297]
  Location: Cytoplasm
  Evidence for the pathway: by sequence model
Member: tRNA sulfurtransferase, gene thiI (plu3884), UniProt Q7N0J9, EC 2.8.1.4
  [ThiI sulfur-carrier protein]-S-sulfanyl-L-cysteine + a uridine in tRNA + 2 reduced [2Fe-2S]-[ferredoxin] + ATP + H(+) = [ThiI sulfur-carrier protein]-L-cysteine + a 4-thiouridine in tRNA + 2 oxidized [2Fe-2S]-[ferredoxin] + AMP + diphosphate [RHEA:24176]
  [ThiS sulfur-carrier protein]-C-terminal Gly-Gly-AMP + S-sulfanyl-L-cysteinyl-[cysteine desulfurase] + AH2 = [ThiS sulfur-carrier protein]-C-terminal-Gly-aminoethanethioate + L-cysteinyl-[cysteine desulfurase] + A + AMP + 2 H(+) [RHEA:43340]
  Location: Cytoplasm
  Evidence for the pathway: by sequence model

Sub-pathway: thiamine phosphate from 4-amino-2-methyl-5-diphosphomethylpyrimidine and 4-methyl-5-(2-phosphoethyl)-thiazole
Step 1 of 1: Thiamine-phosphate synthase, gene thiE (plu0485), UniProt Q7N964, EC 2.5.1.3
  2-[(2R,5Z)-2-carboxy-4-methylthiazol-5(2H)-ylidene]ethyl phosphate + 4-amino-2-methyl-5-(diphosphooxymethyl)pyrimidine + 2 H(+) = thiamine phosphate + CO2 + diphosphate [RHEA:47844]
  2-(2-carboxy-4-methylthiazol-5-yl)ethyl phosphate + 4-amino-2-methyl-5-(diphosphooxymethyl)pyrimidine + 2 H(+) = thiamine phosphate + CO2 + diphosphate [RHEA:47848]
  4-methyl-5-(2-phosphooxyethyl)-thiazole + 4-amino-2-methyl-5-(diphosphooxymethyl)pyrimidine + H(+) = thiamine phosphate + diphosphate [RHEA:22328]
  Cofactors: Mg(2+)
  Function: Condenses 4-methyl-5-(beta-hydroxyethyl)thiazole monophosphate (THZ-P) and 2-methyl-4-amino-5-hydroxymethyl pyrimidine pyrophosphate (HMP-PP) to form thiamine monophosphate (TMP).
  Evidence for the pathway: by sequence model

Pathway: thiamine diphosphate biosynthesis (cofactor biosynthesis) in Photorhabdus laumondii subsp. laumondii (strain DSM 15139 / CIP 105565 / TT01) (Photorhabdus luminescens subsp. laumondii).
